(S)-N-Hydroxy-4-(3-methyl-2-phenylbutanamido)benzamide
Type: chemical
Organism: Homo sapiens
Identifier: CID:6918848

Targets:
(S)-N-Hydroxy-4-(3-methyl-2-phenylbutanamido)benzamide (chemical) down-regulates the activity of HDAC1 by chemical inhibition. PMID 31908417
(S)-N-Hydroxy-4-(3-methyl-2-phenylbutanamido)benzamide (chemical) down-regulates the activity of HDAC10 by chemical inhibition. PMID 31908417
(S)-N-Hydroxy-4-(3-methyl-2-phenylbutanamido)benzamide (chemical) down-regulates the activity of HDAC2 by chemical inhibition. PMID 31908417
(S)-N-Hydroxy-4-(3-methyl-2-phenylbutanamido)benzamide (chemical) down-regulates the activity of HDAC3 by chemical inhibition. PMID 31908417
(S)-N-Hydroxy-4-(3-methyl-2-phenylbutanamido)benzamide (chemical) down-regulates the activity of HDAC6 by chemical inhibition. PMID 31908417
(S)-N-Hydroxy-4-(3-methyl-2-phenylbutanamido)benzamide (chemical) down-regulates the activity of HDAC8 by chemical inhibition. PMID 31908417